(GlcNAc)2 (LFuc)1 (Man)3 (Asn)1
KEGG glycan G10661

Properties
- Mass: 1039 (Asn)
- Composition: (GlcNAc)2 (LFuc)1 (Man)3 (Asn)1

References
- Olczak M and Watorek W. Structural analysis of N-glycans from human neutrophil azurocidin. Biochem Biophys Res Commun 293:213-9 (2002) PMID:12054586
- Raju TS et al. LEC18, a dominant Chinese hamster ovary glycosylation mutant synthesizes N-linked carbohydrates with a novel core structure. J Biol Chem 270:30294-302 (1995) PMID:8530451
